Daunorubicin
Chinchilla chinchilla, Comparative Toxicogenomics Database, MeSH D003630

Daunorubicin results in increased expression of protein:
- IGF1 (PMID 10215105)

Daunorubicin results in increased secretion of protein:
- TNNT2 (PMID 14618274)
